5-methylaminomethyl-2-selenouridine(34) in tRNA (cpd41843) in ModelSEED biochemistry

Formed in:
- H2O + H+ + Geranyldiphosphate + Selenophosphate + 5-methylaminomethyl-2-thiouridine(34) in tRNA <=> Phosphate + PPi + (2E)-thiogeraniol + 5-methylaminomethyl-2-selenouridine(34) in tRNA (rxn51588)
- H2O + 5-methylaminomethyl-2-(Se-phospho)selenouridine(34) in tRNA <=> Phosphate + 5-methylaminomethyl-2-selenouridine(34) in tRNA (rxn54814)